Text mining of the figure suggests these Drosophila melanogaster genes: nvd, sad, dib, dh, phtm, Phm, Chi
Text mining of the figure suggests these Homo sapiens genes: C3, SHD, C6

Caption: The ecdysteroid biosynthetic pathway (see text for details). Light yellow circles mark the modification sites in each reaction. The Black Box reactions are marked by light grey background. Red question marks indicate the catalyzing enzymes are unknown. “A” and “B” presents the two alternative ways in which Δ4-diketol is transformed into 5β-ketodiol. The post-Black Box reactions in Drosophila and Manduca are marked by light green and light orange background, respectively.
Paper: Control of the insect metamorphic transition by ecdysteroid production and secretion. Xueyang Pan, et al. Curr Opin Insect Sci. ;43:11-20. PMC7965781, F1
Pathway figure: Control of the insect metamorphic transition by ecdysteroid production and secretion
